Cnn3 (MGI:MGI:1919244)
Organism: Mus musculus
Type: Gene Ontology causal activity model

Annotated activities:
- Cnn3 has protein binding; input Lcp1 [physical interaction: PMID 11591653]